ACP6 (Homo sapiens): relations recorded in Recon X
The pairs below are inferred automatically from reactions and complexes. Any citations are for those, not for the pair itself.

ACP6 catalyses a step that follows the step catalysed by AACS [PMID 3741411, 6884990, 10884298, 12239217, 12543708, 12623130 and 1 more]; AANAT [PMID 3741411, 6884990, 8661026, 10884298, 12239217, 12543708 and 1 more]; ACAT2 [PMID 3741411, 6884990, 10884298, 12239217, 12543708, 15026425]; ACOT12 [PMID 3741411, 6109001, 6884990, 10884298, 12239217, 12543708 and 3 more]; ACOT6 [PMID 3741411, 6884990, 9153233, 10092594, 10578051, 10817395 and 10 more]; ACSL1 [PMID 3741411, 6884990, 10884298, 12239217, 12543708, 15026425 and 1 more]; ACSL3 [PMID 3741411, 6884990, 10884298, 12239217, 12543708, 15026425 and 1 more]; ACSL4 [PMID 3741411, 6884990, 10884298, 12239217, 12543708, 15026425 and 1 more]; AGPAT1 [PMID 3741411, 6884990, 10884298, 12239217, 12543708, 15026425]; AGPAT2 [PMID 3741411, 6884990, 10884298, 12239217, 12543708, 15026425]; AGPAT4 [PMID 3741411, 6884990, 10884298, 12239217, 12543708, 15026425]; AGPAT5 [PMID 3741411, 6884990, 10884298, 12239217, 12543708, 15026425]; ALDH1A3 [PMID 3741411, 6884990, 10884298, 12239217, 12543708, 12810727 and 1 more]; ALDH3A1 [PMID 3741411, 6884990, 10884298, 12239217, 12543708, 12810727 and 1 more]; ALDH3B1 [PMID 3741411, 6884990, 10884298, 12239217, 12543708, 12810727 and 1 more]; ALDH3B2 [PMID 3741411, 6884990, 10884298, 12239217, 12543708, 12810727 and 1 more]; BAAT [PMID 3741411, 6884990, 9153233, 10092594, 10578051, 10817395 and 11 more]; CHAT [PMID 3741411, 6884990, 10861222, 10884298, 12239217, 12543708 and 1 more]; CMAS [PMID 1964451, 2249689, 9689047, 10052592]; COASY [PMID 3741411, 6884990, 10884298, 12239217, 12543708, 15026425]; CPT1A [PMID 44, 1988962, 3741411, 3955080, 6884990, 7551818 and 36 more]; CPT1B [PMID 44, 1988962, 3741411, 3955080, 6884990, 7551818 and 36 more]; CPT1C [PMID 44, 1988962, 3741411, 3955080, 6884990, 7551818 and 36 more]; CPT2 [PMID 44, 1988962, 3741411, 3955080, 6884990, 7551818 and 36 more]; DGAT1 [PMID 3741411, 6884990, 10884298, 11481335, 12239217, 12543708 and 1 more].
ACP6 catalyses a step that follows the step catalysed by DGAT2 [PMID 3741411, 6884990, 10884298, 11481335, 12239217, 12543708 and 1 more]; ELOVL4 [PMID 3741411, 6884990, 10884298, 11138005, 12239217, 12543708 and 2 more]; ENPP1 [PMID 3741411, 6884990, 10884298, 12239217, 12543708, 15026425]; FASN [PMID 2669958, 3741411, 6884990, 10884298, 11756679, 12239217 and 3 more]; GAD1 [PMID 3741411, 6884990, 10884298, 12239217, 12543708, 15026425]; GAD2 [PMID 3741411, 6884990, 10884298, 12239217, 12543708, 15026425]; GNPAT [PMID 3741411, 6884990, 9459311, 10884298, 12239217, 12543708 and 1 more]; GNPNAT1 [PMID 3741411, 6884990, 10884298, 12239217, 12543708, 15026425]; GPAT4 [PMID 3741411, 6884990, 10884298, 12239217, 12543708, 15026425]; GPD2 [PMID 1924964, 2009071, 2884217, 3741411, 6884990, 7341659 and 5 more]; HIBCH [PMID 3741411, 6884990, 8824301, 10884298, 12239217, 12543708 and 1 more]; HMGCR [PMID 3741411, 6833883, 6884990, 10884298, 12239217, 12543708 and 3 more]; HMGCS1 [PMID 1358203, 3741411, 6884990, 10884298, 12239217, 12543708 and 1 more]; HMGCS2 [PMID 1358203, 3741411, 6884990, 10884298, 12239217, 12543708 and 1 more]; IDH1 [PMID 1735445, 1988962, 2355017, 3741411, 6361812, 6884990 and 5 more]; IDH2 [PMID 1735445, 1988962, 2355017, 3741411, 6361812, 6884990 and 5 more]; LEFTY1 [PMID 438652, 3741411, 6173037, 6884990, 10749848, 10884298 and 3 more]; MOGAT1 [PMID 3741411, 6884990, 10884298, 12239217, 12543708, 15026425]; MOGAT2 [PMID 3741411, 6884990, 10884298, 12239217, 12543708, 15026425]; NUDT12 [PMID 3741411, 6884990, 10884298, 12239217, 12543708, 15026425]; PIGW [PMID 3741411, 6884990, 10884298, 12239217, 12543708, 14517336 and 1 more]; PYCR1 [PMID 438652, 3741411, 6173037, 6884990, 10749848, 10884298 and 3 more]; PYCR2 [PMID 438652, 3741411, 6173037, 6884990, 10749848, 10884298 and 3 more]; PYCR3 [PMID 438652, 3741411, 6173037, 6884990, 10749848, 10884298 and 3 more]; QPRT [PMID 422125, 1577759, 1964451, 2249689, 4288894, 4803836 and 2 more].
ACP6 catalyses a step that follows the step catalysed by RRM1 [PMID 1324004, 2206910, 3741411, 6884990, 10884298, 12239217 and 7 more]; RRM2 [PMID 1324004, 2206910, 3741411, 6884990, 10884298, 12239217 and 7 more]; RRM2B [PMID 1324004, 2206910, 3741411, 6884990, 10884298, 12239217 and 7 more]; SAT1 [PMID 3741411, 6884990, 10884298, 12239217, 12543708, 12803540 and 1 more]; SAT2 [PMID 3741411, 6884990, 10884298, 12239217, 12543708, 12803540 and 1 more]; SLC10A2 [PMID 3741411, 6469982, 6884990, 7592981, 8132774, 9109432 and 5 more]; SLC25A16 [PMID 3741411, 6884990, 10884298, 12239217, 12543708, 14598172 and 1 more]; SLC27A2 [PMID 3741411, 6884990, 10884298, 12239217, 12543708, 15026425]; SLC33A1 [PMID 3741411, 6884990, 10884298, 12239217, 12543708, 15026425]; SLC35A1 [PMID 1964451, 2249689, 9010752, 9644260, 10052592, 12759756]; SLC36A1 [PMID 3741411, 6884990, 10884298, 12239217, 12543708, 15026425 and 5 more]; SLC6A6 [PMID 1324004, 2206910, 3741411, 6884990, 8010975, 10884298 and 8 more]; SLC7A9 [PMID 3741411, 6884990, 10884298, 11076394, 11076396, 12239217 and 3 more]; SLCO1A2 [PMID 3741411, 6884990, 9007731, 9334206, 10884298, 12239217 and 3 more]; SLCO1B1 [PMID 3741411, 6884990, 9007731, 9334206, 10884298, 12239217 and 3 more]; SLCO4A1 [PMID 3741411, 6884990, 9007731, 9334206, 10884298, 12239217 and 3 more]; SOAT1 [PMID 3741411, 6884990, 8407899, 10884298, 12239217, 12543708 and 2 more]; SOAT2 [PMID 3741411, 6884990, 10884298, 12239217, 12543708, 15026425]; SPTLC1 [PMID 3741411, 6884990, 10884298, 12239217, 12543708, 15026425]; SPTLC2 [PMID 3741411, 6884990, 10884298, 12239217, 12543708, 15026425].
ACP6 catalyses a step that precedes the step catalysed by AACS [PMID 3741411, 6884990, 10843999, 10884298, 12239217, 12543708 and 2 more]; ABCB11 [PMID 3741411, 6884990, 9738950, 9806540, 9813153, 10884298 and 3 more]; ACAT2 [PMID 3741411, 6884990, 10884298, 12239217, 12543708, 15026425]; ACLY [PMID 2295639, 3741411, 6884990, 10884298, 12239217, 12543708 and 1 more]; ACOT12 [PMID 238571, 2901103, 3741411, 6884990, 10843999, 10884298 and 4 more]; ACOT6 [PMID 3741411, 6884990, 9153233, 10092594, 10578051, 10817395 and 10 more]; ACSBG2 [PMID 3741411, 6884990, 10884298, 12239217, 12543708, 15026425 and 2 more]; ACSL1 [PMID 1531127, 3741411, 6884990, 10884298, 12239217, 12543708 and 2 more]; ACSL3 [PMID 1531127, 3741411, 6884990, 10884298, 12239217, 12543708 and 2 more]; ACSL4 [PMID 3741411, 6884990, 10884298, 12239217, 12543708, 15026425 and 1 more]; ACSL5 [PMID 1531127, 3741411, 6884990, 10884298, 12239217, 12543708 and 1 more]; ACSS2 [PMID 3741411, 6884990, 10843999, 10884298, 12239217, 12543708 and 2 more]; ALDH1A3 [PMID 3741411, 6884990, 10884298, 12239217, 12543708, 12810727 and 1 more]; ALDH3A1 [PMID 3741411, 6884990, 10884298, 12239217, 12543708, 12810727 and 1 more]; ALDH3B1 [PMID 3741411, 6884990, 10884298, 12239217, 12543708, 12810727 and 1 more]; ALDH3B2 [PMID 3741411, 6884990, 10884298, 12239217, 12543708, 12810727 and 1 more]; BAAT [PMID 3741411, 6884990, 9153233, 10092594, 10578051, 10817395 and 11 more]; CHAT [PMID 3741411, 6884990, 10861222, 10884298, 12239217, 12543708 and 1 more]; CPT1A [PMID 44, 3741411, 3955080, 6884990, 7551818, 7977144 and 34 more]; CPT1B [PMID 44, 3741411, 3955080, 6884990, 7551818, 7977144 and 34 more]; CPT1C [PMID 44, 3741411, 3955080, 6884990, 7551818, 7977144 and 34 more]; CPT2 [PMID 44, 3741411, 3955080, 6884990, 7551818, 7977144 and 34 more]; ENPP1 [PMID 3741411, 6884990, 10884298, 12239217, 12543708, 15026425]; FASN [PMID 3741411, 6884990, 10884298, 11756679, 12239217, 12543708 and 2 more]; GLYCTK [PMID 3741411, 4561013, 6884990, 10884298, 12239217, 12543708 and 2 more].
ACP6 catalyses a step that precedes the step catalysed by GPD2 [PMID 1924964, 2009071, 2884217, 3741411, 6884990, 7341659 and 5 more]; IDH1 [PMID 1735445, 1988962, 2355017, 3741411, 6361812, 6884990 and 5 more]; IDH2 [PMID 1735445, 1988962, 2355017, 3741411, 6361812, 6884990 and 5 more]; LEFTY1 [PMID 438652, 3741411, 6173037, 6884990, 10749848, 10884298 and 3 more]; NUDT12 [PMID 3741411, 6884990, 10884298, 12239217, 12543708, 15026425]; PYCR1 [PMID 438652, 3741411, 6173037, 6884990, 10749848, 10884298 and 3 more]; PYCR2 [PMID 438652, 3741411, 6173037, 6884990, 10749848, 10884298 and 3 more]; PYCR3 [PMID 438652, 3741411, 6173037, 6884990, 10749848, 10884298 and 3 more]; QPRT [PMID 422125, 1577759, 1964451, 2249689, 4288894, 4803836 and 2 more]; SLC25A16 [PMID 3741411, 6884990, 10884298, 12239217, 12543708, 14598172 and 1 more]; SLC27A2 [PMID 3741411, 6884990, 10884298, 11591435, 12239217, 12543708 and 5 more]; SLC27A3 [PMID 3741411, 6884990, 10884298, 12239217, 12543708, 15026425 and 4 more]; SLC27A4 [PMID 9, 2009, 3741411, 6884990, 10518211, 10884298 and 9 more]; SLC27A5 [PMID 3741411, 6884990, 10884298, 12239217, 12543708, 15026425 and 4 more]; SLC27A6 [PMID 3741411, 6884990, 10884298, 12239217, 12543708, 15026425 and 4 more]; SLC35A1 [PMID 1964451, 2249689, 9010752, 9644260, 10052592, 12759756]; SLC6A6 [PMID 3741411, 6884990, 8010975, 10884298, 12239217, 12543708 and 2 more]; SLC7A9 [PMID 3741411, 6884990, 10884298, 11076394, 11076396, 12239217 and 3 more]; SLCO1A2 [PMID 3741411, 6884990, 9007731, 9334206, 10884298, 12239217 and 3 more]; SLCO1B1 [PMID 3741411, 6884990, 9007731, 9334206, 10884298, 12239217 and 3 more]; SLCO4A1 [PMID 3741411, 6884990, 9007731, 9334206, 10884298, 12239217 and 3 more].
ACP6 controls consumption of CMP-N-acetyl-beta-neuraminate(2-) [PMID 1964451, 2249689, 10052592]; CMP-N-glycoloyl-beta-neuraminate(2-) [PMID 1964451, 2249689, 10052592]; choloyl-CoA(4-) [PMID 3741411, 6884990, 10884298, 12239217, 12543708, 15026425]; coenzyme A(4-) [PMID 3741411, 6884990, 10884298, 12239217, 12543708, 15026425]; taurine [PMID 3741411, 6884990, 10884298, 12239217, 12543708, 15026425]; taurocholate [PMID 3741411, 6884990, 10884298, 12239217, 12543708, 15026425].
ACP6 controls production of CMP-N-acetyl-beta-neuraminate(2-) [PMID 1964451, 2249689, 10052592]; CMP-N-glycoloyl-beta-neuraminate(2-) [PMID 1964451, 2249689, 10052592]; choloyl-CoA(4-) [PMID 3741411, 6884990, 10884298, 12239217, 12543708, 15026425]; coenzyme A(4-) [PMID 3741411, 6884990, 10884298, 12239217, 12543708, 15026425]; taurine [PMID 3741411, 6884990, 10884298, 12239217, 12543708, 15026425]; taurocholate [PMID 3741411, 6884990, 10884298, 12239217, 12543708, 15026425].